Protein: Cask (calcium/calmodulin dependent serine protein kinase)
Organism: Rattus norvegicus
Source: PhosphoSitePlus regulatory sites
Protein type: Adaptor/scaffold; EC 2.7.11.1; KINASE; Kinase, protein; Protein kinase, CAMK; Protein kinase, Ser/Thr (non-receptor)
UniProt: Q62915

Modified sites with a known effect (2):
- K679 sumoylation: CIAMEKTkQEQQASC | function: molecular association, regulation; intracellular localization | process: cytoskeletal reorganization | protein binding: ACTB (disrupted); EPB41 (disrupted) | PMID 18606847
- T724 phosphorylation: LPAFKRKtLVLLGAH | domain Guanylate_kin | function: molecular association, regulation | process: transcription, altered | protein binding: TBR1 (induced) | note: CASK-Tbr1 complex regulates expression of NMDAR2b | PMID 20067577
